estradiol 3-benzoate
Oncorhynchus mykiss, Comparative Toxicogenomics Database, MeSH C074283

Estradiol 3-benzoate binds to protein:
- ESR1 (PMID 11162928)
